SNARE complex (VAMP4, STX6, STX16, VTI1a, VTI1b)

Organism: Homo sapiens

Subunits
Syntaxin-16 (STX16, UniProt O14662). SNARE involved in vesicular transport from the late endosomes to the trans-Golgi network.
Syntaxin-6 (STX6, UniProt O43752). Involved in intracellular vesicle trafficking.
Vesicle-associated membrane protein 4 (VAMP4, UniProt O75379). Involved in the pathway that functions to remove an inhibitor (probably synaptotagmin-4) of calcium-triggered exocytosis during the maturation of secretory granules. May be a marker for this sorting pathway that is critical for remodeling the secretory response of granule
Vesicle transport through interaction with t-SNAREs homolog 1A (VTI1A, UniProt Q96AJ9). V-SNARE that mediates vesicle transport pathways through interactions with t-SNAREs on the target membrane. These interactions are proposed to mediate aspects of the specificity of vesicle trafficking and to promote fusion of the lipid bilayers. Involved in vesicular transport from the late endosomes to the trans-Golgi network. Along with VAMP7, involved in an non-conventional RAB1-dependent traffic route to the cell surface used by KCNIP1 and KCND2. May be involved in increased cytokine secretion associated with cellular senescence.
Vesicle transport through interaction with t-SNAREs homolog 1B (VTI1B, UniProt Q9UEU0). V-SNARE that mediates vesicle transport pathways through interactions with t-SNAREs on the target membrane. These interactions are proposed to mediate aspects of the specificity of vesicle trafficking and to promote fusion of the lipid bilayers. May be concerned with increased secretion of cytokines associated with cellular senescence.